Organism: Lactobacillaceae
Source: RegPrecise 3
Regulator type: Transcription factor
Regulation mode: repressor
Genomes: Lactobacillus johnsonii NCC 533 (2 genes); Lactobacillus delbrueckii subsp. bulgaricus ATCC BAA-365 (2 genes); Lactobacillus reuteri JCM 1112 (2 genes)
Most common sites: ATATATCGAATTTGGTATAC, ATATTCCATTTTTGATATAT, ATATATCAAAAATGGAATAT, GTATACCAAATTCGATATAT, ATATATCATTTTTGGTATAT, ATATTACAAAAATAATATAC

Regulated gene orthologs, most conserved first:
- czcR1 (Cobalt-zinc-cadmium resistance transcriptional regulator CzcR1, ArsR family): 3 of 3 genomes (LJ0376, LBUL_1221, LAR_1706)
- czcD (Cobalt-zinc-cadmium resistance protein CzcD): 2 of 3 genomes (LJ0377, LBUL_1220)
- cadD1 (Predicted permease, cadmium resistance protein): 1 of 3 genomes (LAR_1705)

Regulog: CzcR1 - Lactobacillaceae
Biological process: Zinc resistance; Cobalt resistance; Cadmium resistance
Regulator family: ArsR
